Ligand: TPH1+SLC18A2
Organism: Homo sapiens

Receptors in cell-cell communication lists:
HTR1A (5-hydroxytryptamine receptor 1A): listed by CellChatDB v2; 5-HT signalling; non-protein signaling; PMID 23328530
HTR1B (5-hydroxytryptamine receptor 1B): listed by CellChatDB v2; 5-HT signalling; non-protein signaling; PMID 23328530
HTR1D (5-hydroxytryptamine receptor 1D): listed by CellChatDB v2; 5-HT signalling; non-protein signaling; PMID 23328530
HTR1E (5-hydroxytryptamine receptor 1E): listed by CellChatDB v2; 5-HT signalling; non-protein signaling; PMID 23328530
HTR1F (5-hydroxytryptamine receptor 1F): listed by CellChatDB v2; 5-HT signalling; non-protein signaling; PMID 23328530
HTR2A (5-hydroxytryptamine receptor 2A): listed by CellChatDB v2; 5-HT signalling; non-protein signaling; PMID 23328530
HTR2B (5-hydroxytryptamine receptor 2B): listed by CellChatDB v2; 5-HT signalling; non-protein signaling; PMID 23328530
HTR2C (5-hydroxytryptamine receptor 2C): listed by CellChatDB v2; 5-HT signalling; non-protein signaling; PMID 23328530
HTR3A+HTR3B+HTR3C+HTR3D+HTR3E: listed by CellChatDB v2; 5-HT signalling; non-protein signaling; PMID 23328530
HTR4 (5-hydroxytryptamine receptor 4): listed by CellChatDB v2; 5-HT signalling; non-protein signaling; PMID 23328530
HTR5A (5-hydroxytryptamine receptor 5A): listed by CellChatDB v2; 5-HT signalling; non-protein signaling; PMID 23328530
HTR6 (5-hydroxytryptamine receptor 6): listed by CellChatDB v2; 5-HT signalling; non-protein signaling; PMID 23328530
HTR7 (5-hydroxytryptamine receptor 7): listed by CellChatDB v2; 5-HT signalling; non-protein signaling; PMID 23328530